Text mining of the figure suggests these Homo sapiens genes: MIEN1, APP

Caption: CoQ synthesis and atovaquone. A. Generalized scheme of CoQ biosynthesis de novo. The benzoquinone ring is derived from chorismate, which is produced by the shikimic acid pathway. The polyprenyl moiety is derived from the isoprenoid pathway. After condensation of PHBA and a polyprenyl diphosphate, several modifications at the aromatic ring moiety occur, leading to the production of the completed CoQ molecule. B. Structure of the hydroxynaphthoquinone atovaquone (566C80), an analog of ubiquinone.
Paper: Ubiquinone Synthesis in Mitochondrial and Microsomal Subcellular Fractions of Pneumocystis spp.: Differential Sensitivities to Atovaquone. Mireille Basselin, et al. Eukaryot Cell. 2005 Aug;4(8):1483-1492. PMC1214522, F1
Pathway figure: CoQ synthesis and atovaquone
